CHCHD6 (Homo sapiens): relations recorded in Comparative Toxicogenomics Database
This database curates links between chemicals and genes. Its gene-to-gene pairs are inferred by rule, often only because both genes are linked to the same chemical, so the cited papers may not show a direct effect.

CHCHD6 is affected by Aflatoxin B2 alpha [PMID 30157460]; CGP 52608 [PMID 28238834]; acrolein [PMID 32699268]; aflatoxin B1 [PMID 30157460]; alpha-pinene [PMID 32699268]; aristolochic acid A [PMID 33212167]; benzo[a]pyrene [PMID 19770486, 20064835, 21715664, 26238291, 27901495, 30157460]; benzo[e]pyrene [PMID 30157460]; beta-naphthoflavone [PMID 32858204]; bis(2-chloroethyl) sulfide [PMID 25102026]; bisphenol A [PMID 31601247]; cisplatin [PMID 22023808, 24280081, 25270620, 27392435, 27594783]; cyclosporin A [PMID 20106945]; fulvestrant [PMID 31601247]; hydrogen peroxide [PMID 21179406]; lead(0) [PMID 28903495]; methapyrilene [PMID 30157460]; ozone [PMID 32699268]; pioglitazone [PMID 30031879]; temozolomide [PMID 31758290]; urethane [PMID 28818685]; valproic acid [PMID 17963808, 25979313, 29154799]; volatile organic compound [PMID 32699268].
CHCHD6 is in a complex with RORA.